Target: BCL3 transcription coactivator
Class: protein
Family: Inhibitors of NF-kappaB (IκB) family proteins
Genes: human BCL3; mouse Bcl3; rat Bcl3

Ligands:
1. BCL3 inhibitor JS6 (inhibitor, inhibition; pIC50 7.3; human)